MNXR180344: RXN-9261

Reaction: umbelliferone (MNXM2293) + H2O (WATER) = 2',4'-Dihydroxycinnamic acid (MNXM34165)
Not balanced or not checked.
Compounds:
- umbelliferone (MNXM2293; chebi:27510), C9H6O3, charge 0, SMILES O=C1C=CC2=CC=C(O)C=C2O1
- H2O (WATER; mnx:WATER), H2O, charge 0, SMILES [H]O[H]
- 2',4'-Dihydroxycinnamic acid (MNXM34165; chebi:81493), C8H7O2*, charge 0, SMILES [*]/C=C/C1=CC=C(O)C=C1O

The same reaction in each source database:
- ModelSEED rxn33594 (RXN-9261; rxn1388_x): H+ + 2',4'-Dihydroxycinnamic acid = H2O + Umbelliferone
- ModelSEED rxn33685 (RXN-9261; rxn1388_m): H+ + 2',4'-Dihydroxycinnamic acid = H2O + Umbelliferone
- ModelSEED rxn33693 (RXN-9261; rxn1388_c): H+ + 2',4'-Dihydroxycinnamic acid = H2O + Umbelliferone
